MNXR205132: reaction in the MetaNetX namespace

Reaction: 1,2-Diacylglycerol-Bile-Pc-Pool (MNXM1563687) + phosphate (MNXM9) = 1,2-dihexadecanoyl-sn-glycero-3-phosphate (MNXM731668) + H2O (WATER)
Not balanced or not checked.
Compounds:
- 1,2-Diacylglycerol-Bile-Pc-Pool (MNXM1563687; vmhM:HC02085), C5H6O5*2, charge 0, SMILES [*]C(=O)OC[C@H](CO)OC([*])=O
- phosphate (MNXM9; chebi:43474), HO4P, charge -2, SMILES [H]OP(=O)([O-])[O-]
- 1,2-dihexadecanoyl-sn-glycero-3-phosphate (MNXM731668; chebi:72859), C35H67O8P, charge -2, SMILES CCCCCCCCCCCCCCCC(=O)OC[C@H](COP(=O)([O-])[O-])OC(=O)CCCCCCCCCCCCCCC
- H2O (WATER; mnx:WATER), H2O, charge 0, SMILES [H]O[H]

The same reaction in each source database:
- VMH HMR_0602: Water + PA(16:0/16:0) => hydrogenphosphate + 1,2-Diacylglycerol-Bile-Pc-Pool
